Organism: Saccharomyces cerevisiae S288C
Location: Mitochondrion inner membrane; Multi-pass membrane protein
General function: Energy production and conversion
Specific function: Mitochondrial membrane ATP synthase (F(1)F(0) ATP synthase or Complex V) produces ATP from ADP in the presence of a proton gradient across the membrane which is generated by electron transport complexes of the respiratory chain. F-type ATPases consist of two structural domains, F(1) - containing the extramembraneous catalytic core and F(0) - containing the membrane proton channel, linked together by a central stalk and a peripheral stalk. During catalysis, ATP synthesis in the catalytic domain of F(1) is coupled via a rotary mechanism of the central stalk subunits to proton translocation. Key component of the proton channel; it may play a direct role in the translocation of protons across the membrane

## Gene Ontology
Component: macromolecular complex; protein complex; proton-transporting two-sector ATPase complex, proton-transporting domain; proton-transporting ATP synthase complex, coupling factor F(o)
Function: transporter activity; transmembrane transporter activity; substrate-specific transmembrane transporter activity; ion transmembrane transporter activity; cation transmembrane transporter activity; inorganic cation transmembrane transporter activity; monovalent inorganic cation transmembrane transporter activity; hydrogen ion transmembrane transporter activity
Process: nucleobase, nucleoside and nucleotide metabolic process; nucleoside phosphate metabolic process; nucleotide metabolic process; purine nucleotide metabolic process; metabolic process; purine nucleotide biosynthetic process; purine nucleoside triphosphate biosynthetic process; purine ribonucleoside triphosphate biosynthetic process; ATP biosynthetic process; ATP synthesis coupled proton transport; nitrogen compound metabolic process; cellular nitrogen compound metabolic process; nucleobase, nucleoside, nucleotide and nucleic acid metabolic process

## References
PMID 6446405, PMID 2950378, PMID 9872396, PMID 2894987

Protein: ATP synthase subunit a (ATP6, Q0085, UniProt P00854); also called F-ATPase protein 6